Type: chemical
Organism: Homo sapiens

Targets:
1. [this chemical] down-regulates the activity of CHRM2 by chemical inhibition. PMID 2704370

Regulator: dicyclomine
Identifier: CHEBI:4514